MNXR185012: N-acetylglucosamine-1-phosphodiester alpha-N-acetylglucosaminidase

Reaction: N-acetyl-beta-D-glucosamine (MNXM2138) + 6-phospho-alpha-D-mannose derivative (MNXM731915) = an alpha-D-GlcNAc-(phospho)-6-alpha-D-Man-(1->2)-alpha-D-Man-(1->2)-alpha-D-Man-(1->3)-[alpha-D-Man-(1->2)-alpha-D-Man-(1->3)-[alpha-D-Man-(1->6)]-alpha-D-Man-(1->6)]-beta-D-Man-(1->4)-beta-D-GlcNAc-(1->4)-alpha-D-GlcNAc-L-asparaginyl-[lysosomal protein] (MNXM737821) + H2O (WATER)
Not balanced or not checked.
Compounds:
- N-acetyl-beta-D-glucosamine (MNXM2138; chebi:28009), C8H15NO6, charge 0, SMILES CC(=O)N[C@@H]1[C@@H](O)[C@H](O)[C@@H](CO)O[C@H]1O
- 6-phospho-alpha-D-mannose derivative (MNXM731915; chebi:138010), C6H10O9P*, charge -2, SMILES [*]O[C@H]1O[C@H](COP(=O)([O-])[O-])[C@@H](O)[C@H](O)[C@@H]1O
- an alpha-D-GlcNAc-(phospho)-6-alpha-D-Man-(1->2)-alpha-D-Man-(1->2)-alpha-D-Man-(1->3)-[alpha-D-Man-(1->2)-alpha-D-Man-(1->3)-[alpha-D-Man-(1->6)]-alpha-D-Man-(1->6)]-beta-D-Man-(1->4)-beta-D-GlcNAc-(1->4)-alpha-D-GlcNAc-L-asparaginyl-[lysosomal protein] (MNXM737821; metacycM:LYSOSOMAL-ENZYME-N-ETCETERA-MANNOSE), C76H125N5O60P*2, charge -1, SMILES [*]N[C@@H](CC(=O)NC1O[C@H](CO)[C@@H](O[C@@H]2O[C@H](CO)[C@@H](O[C@@H]3O[C@H](CO[C@H]4O[C@H](CO[C@H]5O[C@H](CO)[C@@H](O)[C@H](O)[C@@H]5O)[C@@H](O)[C@H](O[C@H]5O[C@H](CO)[C@@H](O)[C@H](O)[C@@H]5O[C@H]5O[C@H](CO)[C@@H](O)[C@H](O)[C@@H]5O)[C@@H]4O)[C@@H](O)[C@H](O[C@H]4O[C@H](CO)[C@@H](O)[C@H](O)[C@@H]4O[C@H]4O[C@H](CO)[C@@H](O)[C@H](O)[C@@H]4O[C@H]4O[C@H](COP(=O)([O-])O[C@H]5O[C@H](CO)[C@@H](O)[C@H](O)[C@H]5NC(C)=O)[C@@H](O)[C@H](O)[C@@H]4O)[C@@H]3O)[C@H](O)[C@H]2NC(C)=O)[C@H](O)[C@H]1NC(C)=O)C([*])=O
- H2O (WATER; mnx:WATER), H2O, charge 0, SMILES [H]O[H]
EC numbers: 3.1.4.45 (N-acetylglucosamine-1-phosphodiester alpha-N-acetylglucosaminidase)

The same reaction in each source database:
- ModelSEED rxn43192: H2O + LYSOSOMAL-ENZYME-N-ETCETERA-MANNOSE = H+ + N-Acetyl-beta-D-glucosamine + Glycoprotein phospho-D-mannose
